spns3, spinster homolog 3 (Drosophila) (Danio rerio)

Lipid-related gene in the LIPID MAPS Proteome Database (LMP012144). Gene ID 568387. UniProt A2CER7.

Synonyms: spinl3; si:ch211-117m20.8
Alternate names: protein spinster homolog 3; spinster-like 3; spinster-like protein 3
Function: Sphingolipid transporter. {ECO:0000250}.
Similarity: Belongs to the major facilitator superfamily. Spinster (TC 2.A.1.49) family. {ECO:0000305}.
Subcellular Location: Membrane {ECO:0000305}; Multi-pass membrane protein {ECO:0000305}.
GO process: lipid transport (IEA); transmembrane transport (IEA)
GO component: integral component of membrane (IEA)
Domains: Major facilitator superfamily; Major facilitator superfamily domain